Organism: Clostridium kluyveri DSM 555
Source: RegPrecise 3
Regulator type: RNA regulatory element
Size: 2 genes in 2 operons
Method: comparative genomics reconstruction; positions are relative to the first gene's start codon

Regulated operons:
Operon COG2119
  Element: TTCAGATGTTAAAGG... at -230 (score 61)
  COG2119 (CKL_3423): Probable transmembrane protein
Operon ykoY
  Element: AATCAGTTGAAGGGG... at -204 (score 47.1)
  ykoY (CKL_2793): Membrane protein, TerC family

Regulon: yybP-ykoY regulon
Regulator family: RF00080
Regulog: yybP-ykoY - Clostridiaceae
